EC 2.1.1.78: isoorientin 3'-O-methyltransferase

Reaction catalysed:
- isoorientin + S-adenosyl-L-methionine = isoscoparin + S-adenosyl-L-homocysteine + H(+)
Comments:
- Also acts on isoorientin 2''-O-rhamnoside.
- Involved in the biosynthesis of flavones.
Class: Transferases (EC 2.-.-.-) > Transferring one-carbon groups (EC 2.1.-.-) > Methyltransferases (EC 2.1.1.-)
Rhea reactions: isoorientin + S-adenosyl-L-methionine = isoscoparin + S-adenosyl-L-homocysteine + H(+) (RHEA:24096)
